One subsystem of iSFxv_1172, a genome-scale metabolic model of Shigella flexneri 2002017: 17 reactions.

1. D-allose transport via ABC system (periplasm)
   D-Allose [periplasm] + ATP [cytosol] + H2O [cytosol] -> ADP [cytosol] + D-Allose [cytosol] + H+ [cytosol] + Phosphate [cytosol]

2. S-methylmethionine permease (periplasm)
   H+ [periplasm] + S-Methyl-L-methionine [periplasm] -> H+ [cytosol] + S-Methyl-L-methionine [cytosol]

3. Cyanate transport via proton symport (periplasm)
   Cyanate [periplasm] + H+ [periplasm] -> Cyanate [cytosol] + H+ [cytosol]

4. Acetoacetate transport via proton symport  (periplasm)
   Acetoacetate [periplasm] + H+ [periplasm] <-> Acetoacetate [cytosol] + H+ [cytosol]

5. Cytidine transport in via proton symport (periplasm)
   Cytidine [periplasm] + H+ [periplasm] <-> Cytidine [cytosol] + H+ [cytosol]

6. Lactose transport via proton symport (periplasm)
   H+ [periplasm] + Lactose [periplasm] <-> H+ [cytosol] + Lactose [cytosol]

7. Xanthosine transport via proton symport (periplasm)
   H+ [periplasm] + Xanthosine [periplasm] <-> H+ [cytosol] + Xanthosine [cytosol]

8. L-idonate transport via proton symport, reversible (periplasm), EC 3.6.3
   H+ [periplasm] + L-Idonate [periplasm] <-> H+ [cytosol] + L-Idonate [cytosol]

9. Uridine transport in via proton symport (periplasm)
   H+ [periplasm] + Uridine [periplasm] <-> H+ [cytosol] + Uridine [cytosol]

10. 3-hydroxycinnamic acid transport via proton symport, reversible (periplasm)
   3-hydroxycinnamic acid [periplasm] + H+ [periplasm] <-> 3-hydroxycinnamic acid [cytosol] + H+ [cytosol]

11. Butyrate transport via proton symport, reversible (periplasm)
   Butyrate (n-C4:0) [periplasm] + H+ [periplasm] <-> Butyrate (n-C4:0) [cytosol] + H+ [cytosol]

12. 3-(3-hydroxyphenyl)propionate transport via proton symport, reversible (periplasm)
   3-(3-hydroxy-phenyl)propionate [periplasm] + H+ [periplasm] <-> 3-(3-hydroxy-phenyl)propionate [cytosol] + H+ [cytosol]

13. Cytosine transport in via proton symport (periplasm)
   Cytosine [periplasm] + H+ [periplasm] -> Cytosine [cytosol] + H+ [cytosol]

14. Na+/Propionate symporter (periplasm)
   Sodium [periplasm] + Propionate (n-C3:0) [periplasm] -> Sodium [cytosol] + Propionate (n-C3:0) [cytosol]

15. L-asparagine reversible transport via proton symport (periplasm)
   L-Asparagine [periplasm] + H+ [periplasm] <-> L-Asparagine [cytosol] + H+ [cytosol]

16. 5-Dehydro-D-gluconate transport via proton symport, reversible (periplasm)
   5-Dehydro-D-gluconate [periplasm] + H+ [periplasm] <-> 5-Dehydro-D-gluconate [cytosol] + H+ [cytosol]

17. L-xylulose transport in via proton symport (periplasm)
   H+ [periplasm] + L-Xylulose [periplasm] -> H+ [cytosol] + L-Xylulose [cytosol]

Subsystem: Transport; Inner Membrane